DVL1: pathway-derived functional interactions
Reactome functional interaction network. Organism: Homo sapiens.

- DVL1 acts on [activation, same reaction] PPP2R5D.
- DVL1 acts on [activation] AMER1, PI4K2A, RAC1, RHOA.
- DVL1 acts on [catalysis, shared input] RPS27A, UBA52, UBB, UBC.
- DVL1 acts on and is inhibited (-) by [activation, inhibition] NKD1.
- DVL1 inhibits (-) and is acted on by [activation, catalysis, inhibition] CSNK1E.
- DVL1 inhibits (-) and is acted on by [activation, inhibition, same complex, same reaction, shared input] AXIN1.
- DVL1 inhibits (-) and is acted on by [activation, inhibition] CSNK1D.
- DVL1 is acted on by [activation, catalysis, inhibition, same complex, same reaction, shared input] GSK3B.
- DVL1 is acted on by [activation, catalysis, same complex, shared input] FZD1, FZD5, WNT1.
- DVL1 is acted on by [activation, catalysis] CSNK2A1, FZD6, FZD7, WNT5A.
- DVL1 is acted on by [activation, inhibition, shared input] APC.
- DVL1 is acted on by [activation, inhibition] CSNK1A1.
- DVL1 is acted on by [activation, same complex, shared input] LRP6.
- DVL1 is acted on by [activation] CSNK1G1, CTHRC1, ROR2.
- DVL1 is acted on by [catalysis, same complex, shared input] FZD2, WNT3A, WNT8A, WNT8B.
- DVL1 is acted on by [catalysis] ADRM1, CSNK1G2, CSNK2A2, CSNK2B, FZD10, FZD3, FZD4, FZD8, FZD9, PSMA1, PSMA2, PSMA3, PSMA4, PSMA5, PSMA6, PSMA7, PSMB1, PSMB2, PSMB3, PSMB4, PSMB5, PSMB6, PSMB7, PSMC1, PSMC2, PSMC3, PSMC4, PSMC5, PSMC6, PSMD1, PSMD11, PSMD12, PSMD13, PSMD14, PSMD2, PSMD3, PSMD6, PSMD7, PSMD8, SEM1, WNT10A, WNT10B, WNT11, WNT16, WNT2, WNT2B, WNT3, WNT4, WNT5B, WNT6, WNT7A, WNT7B, WNT9A, WNT9B.
- DVL1 is acted on by [expression control] ZBTB7A.
- DVL1 is functionally linked, without direction, to [activation, inhibition, shared input] CTNNB1.
- DVL1 is functionally linked, without direction, to [same complex, shared input] CUL3, DAAM1, GSK3A, HECW1, KLHL12, NKD2, NOTCH1, PIP5K1B.
- DVL1 is functionally linked, without direction, to [same complex] LRP5.
- DVL1 is functionally linked, without direction, to [shared input] DVL2, DVL3.